Ketorolac Drug Metabolism Action Pathway (SMP0142920, PW144588)

Organism: Homo sapiens
Category: Metabolite Pathway / Drug Action

Compounds and other labels in the diagram
Ketorolac